A biochemical reaction

## Equation
1-Phospho-alpha-D-galacturonate + H2O <=> D-Galacturonate + Orthophosphate

## Compounds
  H2O (C00001, H2O)
  Orthophosphate (C00009, H3PO4)
  D-Galacturonate (C00333, C6H10O7)
  1-Phospho-alpha-D-galacturonate (C04037, C6H11O10P)

## Substrate-product pairs
  D-Galacturonate / 1-Phospho-alpha-D-galacturonate (RC00078)

## Pathways
  Ascorbate and aldarate metabolism (map00053)
  Biosynthesis of cofactors (map01240)

The reaction described above: 1-phospho-alpha-D-galacturonate phosphohydrolase
KEGG reaction R12661

## Enzymes
  (EC 3.1.3.-)

## Comment
  enzyme not yet characterized
